MNXR193190: reaction in the MetaNetX namespace

Reaction: an apo-[hydroxymethylbilane synthase]-L-cysteine + hydroxymethylbilane = a [hydroxymethylbilane synthase] ES2 intermediate + H2O
Mass and charge balanced.

The same reaction in each source database:
- MetaCyc RXN-21522: an apo-[hydroxymethylbilane synthase]-L-cysteine + preuroporphyrinogen => a [hydroxymethylbilane synthase] ES2 intermediate + H2O
